MNXR135406: Calmodulin:ubiquitin ligase (AMP-forming)

Reaction: diphosphate (MNXM11) [side 1] + (Ubiquitin)n-calmodulin (MNXM22317) [side 2] + AMP (MNXM728294) [side 2] = ATP (MNXM3) [side 2] + Ubiquitin (MNXM906) [side 1] + Calmodulin (MNXM92158) [side 2]
Not balanced or not checked. Transport between compartments.
Compounds:
- diphosphate (MNXM11; chebi:33019), HO7P2, charge -3, SMILES [H]OP(=O)([O-])OP(=O)([O-])[O-]
- (Ubiquitin)n-calmodulin (MNXM22317; keggC:C03330)
- AMP (MNXM728294; chebi:456215), C10H12N5O7P, charge -2, SMILES NC1=NC=NC2=C1N=CN2[C@@H]1O[C@H](COP(=O)([O-])[O-])[C@@H](O)[C@H]1O
- ATP (MNXM3; chebi:30616), C10H12N5O13P3, charge -4, SMILES NC1=NC=NC2=C1N=CN2[C@@H]1O[C@H](COP(=O)([O-])OP(=O)([O-])OP(=O)([O-])[O-])[C@@H](O)[C@H]1O
- Ubiquitin (MNXM906; keggC:C00496)
- Calmodulin (MNXM92158; keggC:C00391)
EC numbers: 6.3.2.21 (Transferred entry: 2.3.2.27 and 6.2.1.45)

The same reaction in each source database:
- ModelSEED rxn06880 (Calmodulin:ubiquitin ligase (AMP-forming)): ATP [inside] + Calmodulin [inside] + Ubiquitin [outside] = PPi [outside] + AMP [inside] + (Ubiquitin)n-calmodulin [inside]
